Curated model of A. baumannii ATCC 19606 (BioModels MODEL2406250008): Valine, leucine and isoleucine degradation
Organism: Acinetobacter baumannii ATCC 19606 = CIP 70.34 = JCM 6841
22 reactions and 39 genes.

reaction | equation | compartment | EC | gene rule | PMID
(S)-3-hydroxy-3-methylglutaryl-CoA acetoacetate-lyase (acetyl-CoA-forming) | (S)-3-Hydroxy-3-methylglutaryl-CoA → Acetyl-CoA + Acetoacetate | cytoplasm | 4.1.3.4 | PROKKA_03740 or PROKKA_03691 | -
succinyl-CoA:acetoacetate CoA-transferase | Succinyl-CoA + Acetoacetate → Succinate + Acetoacetyl-CoA | cytoplasm | 2.8.3.5 | PROKKA_02944 and PROKKA_02945 | -
3-methylbutanoyl-CoA:electron-transfer flavoprotein 2,3-oxidoreductase | 3-Methylbutanoyl-CoA + FAD ⇌ 3-Methylcrotonyl-CoA + FADH2 | cytoplasm | 1.3.8.4, 1.3.8.7 | PROKKA_03038 or PROKKA_01632 or PROKKA_03744 | -
3-Hydroxyisovaleryl-CoA hydro-lyase | 3-Hydroxyisovaleryl-CoA ⇌ 3-Methylcrotonyl-CoA + H2O | cytoplasm | 4.2.1.17 | PROKKA_00996 or PROKKA_00204 or PROKKA_03671 or PROKKA_03721 or PROKKA_03742 or PROKKA_02023 or PROKKA_01638 or PROKKA_03089 or PROKKA_03728 or PROKKA_03672 or PROKKA_03338 or PROKKA_00568 or PROKKA_00997 | -
3-Methylcrotonoyl-CoA:carbon-dioxide ligase (ADP-forming) | ATP + 3-Methylcrotonyl-CoA + HCO3- → ADP + Orthophosphate + 3-Methylglutaconyl-CoA | cytoplasm | 6.4.1.4 | PROKKA_01639 or PROKKA_03743 | -
(2S,3S)-3-hydroxy-2-methylbutanoyl-CoA:NAD+ oxidoreductase | (2S,3S)-3-Hydroxy-2-methylbutanoyl-CoA + NAD+ ⇌ 2-Methylacetoacetyl-CoA + NADH + H+ | cytoplasm | 1.1.1.35, 1.1.1.178 | PROKKA_03590 or PROKKA_02492 or PROKKA_00821 | -
Acetyl-CoA:propanoyl-CoA 2-C-acetyltransferase | CoA + 2-Methylacetoacetyl-CoA → Propanoyl-CoA + Acetyl-CoA | cytoplasm | 2.3.1.9, 2.3.1.16 | PROKKA_00822 | -
Propanoyl-CoA:carbon-dioxide ligase (ADP-forming) | ATP + Propanoyl-CoA + HCO3- → ADP + Orthophosphate + (S)-Methylmalonyl-CoA | cytoplasm | 6.4.1.3 | PROKKA_01636 | -
(2S,3S)-3-Hydroxy-2-methylbutanoyl-CoA hydro-liase | (2S,3S)-3-Hydroxy-2-methylbutanoyl-CoA → 2-Methylbut-2-enoyl-CoA + H2O | cytoplasm | 4.2.1.17 | PROKKA_00996 or PROKKA_00204 or PROKKA_03671 or PROKKA_03721 or PROKKA_03742 or PROKKA_02023 or PROKKA_01638 or PROKKA_03089 or PROKKA_03728 or PROKKA_03672 or PROKKA_03338 or PROKKA_00568 or PROKKA_00997 | -
acyl-CoA dehydrogenase | (S)-2-Methylbutanoyl-CoA + FAD ⇌ 2-Methylbut-2-enoyl-CoA + FADH2 | cytoplasm | 1.3.99.3 | PROKKA_01632 or PROKKA_03038 | -
3-Hydroxy-2-methylpropanoate:NAD+ oxidoreductase | (S)-3-Hydroxyisobutyrate + NAD+ ⇌ (S)-Methylmalonate semialdehyde + NADH + H+ | cytoplasm | 1.1.1.31, 1.1.1.35 | PROKKA_03590 or PROKKA_02492 or PROKKA_00821 | -
(S)-Methylmalonate semialdehyde:NAD+ oxidoreductase (CoA-propanoylating) | (S)-Methylmalonate semialdehyde + CoA + NAD+ → Propanoyl-CoA + CO2 + NADH + H+ | cytoplasm | 1.2.1.27 | PROKKA_02391 or PROKKA_01001 | -
(S)-Methylmalonate semialdehyde:NAD+ oxidoreductase | (S)-Methylmalonate semialdehyde + NAD+ + H2O → Methylmalonate + NADH + H+ | cytoplasm | 1.2.1.3 | PROKKA_03701 or PROKKA_02119 or PROKKA_02541 or PROKKA_00219 | -
L-Alanine:3-oxopropanoate aminotransferase | L-Alanine + (S)-Methylmalonate semialdehyde ⇌ Pyruvate + L-3-Amino-isobutanoate | cytoplasm | 2.6.1.18 | PROKKA_02390 | -
enzyme N6-(dihydrolipoyl)lysine:NAD+ oxidoreductase | Enzyme N6-(dihydrolipoyl)lysine + NAD+ → Enzyme N6-(lipoyl)lysine + NADH + H+ | cytoplasm | 1.8.1.4 | PROKKA_01887 or PROKKA_01788 or PROKKA_02976 | -
3-hydroxyisobutyrate dehydrogenase | (S)-3-Hydroxyisobutyrate + NAD+ → 3-Oxopropanoate + NADH | cytoplasm | 1.1.1.31 | PROKKA_01000 | -
acyl-CoA dehydrogenase | 2-Methylpropanoyl-CoA + FAD ⇌ 2-Methylprop-2-enoyl-CoA + FADH2 | cytoplasm | 1.3.99.3 | PROKKA_01632 or PROKKA_03038 | -
(S)-3-Hydroxyisobutyryl-CoA hydro-lyase | 2-Methylprop-2-enoyl-CoA + H2O → (S)-3-Hydroxyisobutyryl-CoA | cytoplasm | 4.2.1.17 | PROKKA_00996 or PROKKA_00204 or PROKKA_03671 or PROKKA_03721 or PROKKA_03742 or PROKKA_02023 or PROKKA_01638 or PROKKA_03089 or PROKKA_03728 or PROKKA_03672 or PROKKA_03338 or PROKKA_00568 or PROKKA_00997 | -
3-Hydroxypropanonyl-CoA hydrolase | 3-Hydroxypropionyl-CoA + H2O → 3-Hydroxypropanoate + CoA | cytoplasm | 3.1.2.4 | PROKKA_00996 or PROKKA_03089 | -
L-Leucine:2-oxoglutarate aminotransferase | 4-Methyl-2-oxopentanoate + L-Glutamate ⇌ 2-Oxoglutarate + L-Leucine | cytoplasm | 2.6.1.6, 2.6.1.42, 2.6.1.67 | PROKKA_01760 | -
L-Valine:2-oxoglutarate aminotransferase | 3-Methyl-2-oxobutanoic acid + L-Glutamate ⇌ 2-Oxoglutarate + L-Valine | cytoplasm | 2.6.1.6, 2.6.1.42 | PROKKA_01760 | -
L-Isoleucine:2-oxoglutarate aminotransferase | L-Isoleucine + 2-Oxoglutarate ⇌ (S)-3-Methyl-2-oxopentanoic acid + L-Glutamate | cytoplasm | 2.6.1.42 | PROKKA_01760 | -

Genes: PROKKA_02944, PROKKA_02945, PROKKA_00822, PROKKA_02391, PROKKA_01001, PROKKA_01760, PROKKA_03740, PROKKA_03691, PROKKA_01636, PROKKA_03701, PROKKA_02119, PROKKA_02541, PROKKA_00219, PROKKA_03038, PROKKA_01632, PROKKA_03744, PROKKA_00996, PROKKA_00204, PROKKA_03671, PROKKA_03721, PROKKA_03742, PROKKA_02023, PROKKA_01638, PROKKA_03089, PROKKA_03728, PROKKA_03672, PROKKA_03338, PROKKA_00568, PROKKA_00997, PROKKA_01639, PROKKA_03743, PROKKA_02390, PROKKA_03590, PROKKA_02492, PROKKA_00821, PROKKA_01887, PROKKA_01788, PROKKA_02976, PROKKA_01000